MNXR150483: angelicin synthase

Reaction: angelicin (MNXM3913) + acetone (MNXM398) + an oxidized flavin (MNXM729100) + 2 H2O (WATER) = a reduced flavin (MNXM728238) + O2 (MNXM735438) + columbianetin (MNXM735875)
Not balanced or not checked.
Compounds:
- angelicin (MNXM3913; chebi:28928), C11H6O3, charge 0, SMILES O=C1C=CC2=CC=C3OC=CC3=C2O1
- acetone (MNXM398; chebi:15347), C3H6O, charge 0, SMILES CC(C)=O
- an oxidized flavin (MNXM729100; chebi:60531), C12H8N4O2*, charge -1, SMILES [*]N1C2=CC(C)=C(C)C=C2N=C2C(=O)[N-]C(=O)N=C21
- H2O (WATER; mnx:WATER), H2O, charge 0, SMILES [H]O[H]
- a reduced flavin (MNXM728238; chebi:62787), C12H11N4O2*, charge 0, SMILES [*]N1C2=CC(C)=C(C)C=C2NC2=C1NC(=O)NC2=O
- O2 (MNXM735438; chebi:15379), O2, charge 0, SMILES O=O
- columbianetin (MNXM735875; chebi:59948), C14H14O4, charge 0, SMILES CC(C)(O)C1CC2=C(C=CC3=C2OC(=O)C=C3)O1
EC numbers: 1.14.14.148 (angelicin synthase)

The same reaction in each source database:
- MetaCyc RXN-9689: (+)-columbianetin + a reduced [NADPH-hemoprotein reductase] + dioxygen => angelicin + acetone + an oxidized [NADPH-hemoprotein reductase] + 2 H2O
